CFH: innate immunity interactions
Curated in InnateDB. Organism: Homo sapiens.

C3 interacts with CFH (physical association). solid phase assay, PMID 19050261
CFH physically interacts with C3 (physical interaction; CFH dna). surface plasmon resonance, PMID 16023208; pull down, PMID 11367533; pull down, PMID 9291131; nuclear magnetic resonance, PMID 21317894
CRP interacts with CFH (physical association). solid phase assay, PMID 19084272; surface plasmon resonance, PMID 19850925
Cleavage reaction involving KLK1 and CFH (cleavage; KLK1 as enzyme, CFH as enzyme target; CFH dna). protease assay, PMID 18413232
Complex of 103 interactors (physical association). anti bait coimmunoprecipitation, peripheral blood, PMID 22278372
FOXO3 interacts with CFH (transcriptional regulation; CFH dna). chromatin immunoprecipitation assays, epithelial cell, retinal pigment epithelium cell line, PMID 17558024
IDBG-408635 interacts with CFH (transcriptional regulation; IDBG-408635 rna, CFH rna). enzymatic study, neuronal cell line, PMID 18801740
MIR146A interacts with CFH (transcriptional regulation; MIR146A rna, CFH rna). enzymatic study, epithelial cell, hepatoma cell line, PMID 25805734
PTX3 interacts with CFH (physical association). surface plasmon resonance, PMID 19050261; solid phase assay, PMID 19050261
STAT1 physically interacts with CFH (physical interaction; CFH dna). chromatin immunoprecipitation assays, epithelial cell, retinal pigment epithelium cell line, PMID 17558024